Reaction: 4-(gamma-L-glutamylamino)butanoate (MNXM1406) + H2O (WATER) = 4-aminobutanoate (MNXM192) + L-glutamate (MNXM741173)
Mass and charge balanced.
Compounds:
- 4-(gamma-L-glutamylamino)butanoate (MNXM1406; chebi:58800), C9H15N2O5, charge -1, SMILES [NH3+][C@@H](CCC(=O)NCCCC(=O)[O-])C(=O)[O-]
- H2O (WATER; mnx:WATER), H2O, charge 0, SMILES [H]O[H]
- 4-aminobutanoate (MNXM192; chebi:59888), C4H9NO2, charge 0, SMILES [NH3+]CCCC(=O)[O-]
- L-glutamate (MNXM741173; chebi:29985), C5H8NO4, charge -1, SMILES [NH3+][C@@H](CCC(=O)[O-])C(=O)[O-]

The same reaction in each source database:
- BiGG: 4-Aminobutanoate + L-Glutamate = Gamma-glutamyl-gamma aminobutyric acid + H2O H2O
- KEGG: 4-(L-gamma-Glutamylamino)butanoate + H2O <=> 4-Aminobutanoate + L-Glutamate
- MetaCyc: 4-(gamma-L-glutamylamino)butanoate + H2O => L-glutamate + 4-aminobutanoate
- Rhea: 4-(gamma-L-glutamylamino)butanoate + H2O = 4-aminobutanoate + L-glutamate
- ModelSEED: H2O + gamma-Glutamyl-GABA = L-Glutamate + GABA
- VMH: Water + gamma-glutamyl-gamma aminobutyric acid => L-glutamate + 4-Aminobutanoate

Names: Gamma-glutamyl-gamma-aminobutyric acid hydrolase; 4-(gamma-L-glutamylamino)butanoate amidohydrolase; 4-(Glutamylamino)butanoate amidohydrolase; 4-(L-gamma-glutamylamino)butanoate amidohydrolase; 4-(gamma-glutamylamino)butanoate amidohydrolase; PuuD; R07419; YcjL; gamma-glutamyl-GABA hydrolase; gamma-glutamyl-gamma-aminobutyrate hydrolase; gamma-glutamyl-gamma-aminobutyric acid hydrolase
EC numbers: 3.5.1.94 (gamma-glutamyl-gamma-aminobutyrate hydrolase)
Source identifiers: BiGG GGGABAH, KEGG R07419, MetaCyc RXN0-3942, Rhea 19737, ModelSEED rxn05128, VMH GGGABAH
MetaNetX MNXR100114
